KRTAP10-5
Organism: Homo sapiens
Identifier: P60370
Protein name: Keratin-associated protein 10-5

Regulation collected from pathway and interaction resources:
Binding partners, no direction known: ADAMTSL4 [HuRI, IntAct; PMID 25416956, 32296183]; CREB5 [HuRI, IntAct; PMID 25416956, 32296183]; GLRX3 [HuRI, IntAct; PMID 25416956, 32296183]; HOXA1 [HuRI, IntAct; PMID 25416956, 32296183]; KRTAP3-2 [HuRI, IntAct; PMID 25416956, 32296183]; KRTAP4-2 [HuRI, IntAct; PMID 25416956, 32296183]; KRTAP5-9 [HuRI, IntAct; PMID 25416956, 32296183]; LCE1B [HuRI, IntAct; PMID 25416956, 29892012, 32296183]; LCE2A [HuRI, IntAct; PMID 25416956, 32296183]; LCE3C [HuRI, IntAct; PMID 25416956, 32296183]; LCE3E [HuRI, IntAct; PMID 25416956, 32296183]; NUFIP2 [HuRI, IntAct; PMID 25416956, 32296183]; OTX1 [HuRI, IntAct; PMID 25416956, 32296183]; ZNF587 [HuRI, IntAct; PMID 25416956, 32296183]

Intercellular roles and location: intracellular